Type: peptide

Targets:
SST1 receptor [SSTR1] (agonist, full agonist; pIC50 6.4; human; PMID 8100350)
SST3 receptor [Sstr3] (agonist, full agonist; pIC50 8.3; mouse; PMID 8100350)
SST3 receptor [SSTR3] (agonist, full agonist; pKi 7.8; human; PMID 7988476)
SST5 receptor [SSTR5] (agonist, full agonist; pKi 8.8; human; PMID 7988476)

Ligand: BIM 23050